A biochemical reaction

[Equation]
Linoleate + Oxygen <=> 8(R)-HPODE

[Compounds]
Oxygen (C00007, O2)
Linoleate (C01595, C18H32O2)
8(R)-HPODE (C14831, C18H32O4)

[Substrate-product pairs]
Linoleate / 8(R)-HPODE (RC01716)

[Pathways]
Linoleic acid metabolism (map00591)

This reaction is linoleate:oxygen (8R)-oxidoreductase.
KEGG reaction R07061

[Enzymes]
linoleate 8R-lipoxygenase (EC 1.13.11.60)

[Orthologs]
linoleate 8R-lipoxygenase / 9,12-octadecadienoate 8-hydroperoxide 8R-isomerase (PPOA, K17863)
linoleate 8R-lipoxygenase / 9,12-octadecadienoate 8-hydroperoxide 8S-isomerase (LDS, K17864)

[Comment]
sequential reaction (see R07062)

[Cross-references]
RHEA: 25398
